Chorismate biosynthesis in Pyrobaculum arsenaticum (strain DSM 13514 / JCM 11321 / PZ6)

Class: Metabolic intermediate biosynthesis

Sub-pathway: chorismate from D-erythrose 4-phosphate and phosphoenolpyruvate
Step 7 of 7: Chorismate synthase, gene aroC (Pars_2119), UniProt A4WMP8, EC 4.2.3.5
  5-O-(1-carboxyvinyl)-3-phosphoshikimate = chorismate + phosphate [RHEA:21020]
  Cofactors: FMNH2
  Function: Catalyzes the anti-1,4-elimination of the C-3 phosphate and the C-6 proR hydrogen from 5-enolpyruvylshikimate-3-phosphate (EPSP) to yield chorismate, which is the branch point compound that serves as the starting substrate for the three terminal pathways of aromatic amino acid biosynthesis. This reaction introduces a second double bond into the aromatic ring system.
  Evidence for the pathway: by sequence model
